C1z-C8y:O1a-*:C1b+C5x+C8y-C1b+C8y+C8y; C5x-C8y:*-*:C1z+C2y+O5x-C8y+C8y+O1a
KEGG reaction class RC03371 (atom-type changes at the reaction centre, the different atoms and the matched atoms)

[Substrate-product pairs]
* Aurachin B / 4-Hydroxy-2-methyl-3-oxo-4-[(2E,6E)-farnesyl]-3,4-dihydroquinoline 1-oxide

[Reactions]
* Aurachin B + NAD+ + H2O <=> 4-Hydroxy-2-methyl-3-oxo-4-[(2E,6E)-farnesyl]-3,4-dihydroquinoline 1-oxide + NADH + H+ (R11149)

[Pathways]
* Biosynthesis of various antibiotics (rn00998)
* Metabolic pathways (rn01100)
* Biosynthesis of secondary metabolites (rn01110)

[Orthologs]
* aurachin B dehydrogenase [EC:1.1.1.394] (K21271)
